Ozone (part 1 of 4)
Rattus norvegicus, Comparative Toxicogenomics Database, MeSH D010126

Ozone results in increased expression of mRNA:
- Adamts1, Adm, Akr1b15, Areg, Atf3, Bdnf, Ccl2, Col1a1, Col1a2, Col3a1, Cxcl1, Cxcl3, Hbegf, Dusp5, Egr1, Ereg, Fcer1g, Fcgr2a, Fosl1, Fxyd5, Gadd45a, Glrx, Gpx3, Hmox1, Hspa1a, Ier5, Il1rl1, Il24, Junb, Klf4, Klf6, Mcm6, Mmp2, Msh2, Mt1a, Myc, Ngf, Npy, Nr4a1, Nr4a3, Nrg1, Plau, Plod2, Pold1, Pparg, Prim1, S100a4, Slc20a1, Slc7a1, Spp1, Tfrc, Vim (PMID 16716893)
- Acer2, Adcyap1r1, Agt, Agxt, Amd1, Arsb, Atp1b1, Azin1, Bach1, Cacna1h, Cacnb4, Cd9, Cdk19, Crat, Dbt, Dnajb12, Dnajb4, Dnajc11, Eif2b2, Got1, Gpaa1, Gpd1l, Grm3, Gys1, Hacd3, Hnf1a, Itpr1, Jam3, Kcnn2, Mapk3, Mknk1, Mlx, Mtmr7, Odc1, Pex19, Pitpnb, Pla2g12a, Psmc5, Rab5a, Rheb, Slc25a15, Slc25a5, Slc3a2, Smarcd2, Smox, Tdo2, Timp1, Tpte2, Unc5d, Wasl (PMID 35737395)
- Adamts9, Adgrg2, Adora1, Apold1, Aspa, Bhlhe40, Cavin2, Cdkn1a, Cfap53, Clec12b, Cytl1, Dusp10, Errfi1, Far2, Fkbp5, Galnt10, Gem, Gpat3, Ifrd1, Il1b, Il1r2, Kcnh1, Kcnip3, Kcnmb4, Lonrf3, Pex11a, Plk2, Rgs16, Sema7a, Sgms1, Sik1, Slc19a2, Slc25a33, Slc30a3, Smim3, Sphk1, Srgn, Tmem252, Tnfaip6, Tnfrsf21, Trh (PMID 28623178)
- A1bg, Aass, Aco2, Acot1, Acot2, Aldoa, Arg1, Asl, Ass1, Bbox1, Dlst, Eno1, Esrra, Fh, G6pc1, Glul, Gnmt, Gpd2, Hrk, Idh3a, Idh3g, Irs2, Ldha, Pck1, Pdp2, Pfkfb1, Pgam1, Pklr, Ppargc1a, Rora, Sds, Tat, Thra (PMID 25838073)
- ABCB1, Abcc1, Apex1, Arrb1, Arrb2, Bcar1, Ccne1, Ccng1, Cd24, Cd247, Cd47, Cd5, Cdc25b, Ceacam1, Ces1d, Cpt1a, Faah, Gsr, Hspb1, Id1, Igf1r, Jun, Kcnc2, Kras, Ldlr, Nfkb1, Plaa, Plaur, Rpa2, Rpl19, Sell, Thrb, Ubb (PMID 16330353)
- Abcb1b, Alb, Aqp3, Cdh22, Fmo3, Gal, Grm8, Cxcl1, Il4r, Itga7, Mbl2, Pfkfb3, Rbm3, Slc7a8, Slco1a5, Tfpi2, Tnfrsf12a (PMID 26667333)
- Cryab, Fmo2, Gpatch4, Pcdh20, Pla2g3, Plin4, Pnpla2, Ptp4a3, Rpe65, Slc19a3, Ston1, Tnfrsf11a, Trim72, Zbtb16 (PMID 31397875)
- Ednra, Mmp3, Olr1, Plat, Serpine1, Thbd, Timp2, Vwf (PMID 20980218)
- Cyp1a1, Hif3a, Kdm6b, Mt2, Sgk1, Tsc22d3 (PMID 23805001)
- Ece1, Edn1, Ednrb, Nos3 (PMID 16081523)
- Atp5mc2, Gss, Ndufa6 (PMID 32991914)
- Il10, Il1a, Tnf (PMID 12377989)
- Nlrp3, Tlr2, Tlr4 (PMID 33383130)
- Bnip3, Sod2 (PMID 34299170)
- Casp3, Casp8 (PMID 35533050)
- Cd36, Fzd1 (PMID 33146391)
- Cpt2, Pdk4 (PMID 33217375)
- Havcr1, Tp53 (PMID 36437433)
- Insr, Socs3 (PMID 33524448)
- AGTR1 (PMID 26667334)
- Casp9 (PMID 39073095)
- Ccl11 (PMID 9458816)
- Ctnnal1 (PMID 23000764)
- Cxcl2 (PMID 10706030)
- Edn3 (PMID 17662977)
- Eln (PMID 7840908)
- Ffar4 (PMID 29329427)
- Fn1 (PMID 10405187)
- Il6 (PMID 10562695)
- Mt1a (PMID 27037194)
- Muc5ac (PMID 10496685)
- Nos2 (PMID 10022268)
- Nr3c1 (PMID 34051339)
- Ptgs2 (PMID 22155309)
- Scgb1a1 (PMID 9028799)

Ozone results in decreased expression of mRNA:
- Actb, Atp1a1, Atp2b2, Calm3, Camk4, Cd1d1, Csf2, Dpep1, Epha3, Gna12, Gpc1, Grk5, Hck, Igfbp2, Kcnd2, Kdr, Lif, Lyn, Marcks, Mmp11, Mug1, Pde3b, Pde4a, Pkib, Plcb3, Plcd1, Plcg1, Plcg2, Prkcg, Psen2, Ptk2, Rab2a, Rab38, Rab3a, Rab4a, Rala, Rbl2, Slc6a11, Stxbp1, Tacr2, Unc5a, Unc5b, Vgf (PMID 16330353)
- Acap1, Adgre5, Ap3m2, Arhgap4, Atp10b, Bank1, Bmp7, Cc2d2a, Ccdc142, Ccdc40, Cchcr1, Cd19, Cd22, Cfap99, Chrm2, Disp1, Drp2, Fbxl19, Fdxr, G0s2, Gle1l1, Irf4, Lrrc23, Lrrc9, Mcc, Mier2, Mtss2, Odad1, Phyhipl, Pierce1, Prrg3, Reep4, Ripor2, Rtkn2, Slc16a9, Trpm6, Ttll12 (PMID 28623178)
- Actn1, Akap5, Amacr, Aox1, Apoa5, Arhgef3, Baat, Cers6, Chka, Dock5, Efna5, Farp1, Gcgr, Gucy1b2, Hdac2, Helz2, Ikbke, Il17ra, Il6st, Inpp5b, Itgb3, Itsn1, Kcnj8, Lrat, Maf, Mboat1, Ncoa2, Oaz2, Onecut1, Phlpp1, Pip4k2b, Plxnd1, Prkag2, Prkd3, Ralgds, Srgap2 (PMID 35737395)
- C3, C4bpa, Cebpd, Cx3cl1, Cyp2b15, Dag1, Dhcr7, Fasn, Fdft1, Gstm2, Hmgcs1, Kcnj4, Klf15, Nherf2, Oas1a, Pdpn, Pla2g1b, RT1-Da, RT1-Db1, RT1-S3, S100a9, Scd, Scd2, Scnn1a, Scnn1g, Scp2, Slc7a7, Slco2a1, Sod2, Sqle, Tf (PMID 16716893)
- Adamts1, Amer2, Ca4, Ccnd1, Cd180, Cd93, Elovl7, Emcn, Fgfrl1, Gab1, Gbp2, Inka2, Irgm, Nat8f5, Nipal4, Nkd1, P4ha1, Pcdh12, Rasgrp3, Slco1c1, Smim5, Tjap1, Tm4sf1, Tmc7, Trim36, Zfp69, Zfp804a (PMID 31397875)
- Aqp9, Bin1, Card9, Cyp2d3, Dynll1, ELA2, Fcnb, Gzmb, Hnf1b, Lepr, Lmna, Lrrn3, Maob, Nrp, Ppy, Rgs3, S100a8, Spon2 (PMID 26667333)
- Cldn5, Epas1, Fmo2, Gpx3, Hsbp1, Klf2, Plvap, Prdx6, Selenop, Sftpa1, Sftpb, Thbd, Tsc22d3, Vegfa (PMID 28549673)
- Acly, Fdps, Gck, Idi1, Lss, Mlxip, Mvd, Srebf1, Srebf2 (PMID 25838073)
- Akt1, Akt2, Crat, Irs1, Nr1h3, Slc2a4 (PMID 33217375)
- Fabp4, Irs2, Nr1h2, Pparg, Ppargc1a (PMID 33524448)
- Bmi1, Nr3c1, Pik3ca, Vegfc (PMID 26667334)
- Casp1, Casp3, Casp9, Hif1a (PMID 26614261)
- Dpt, Hoxc9, Il10, Ucp1 (PMID 23968387)
- Apln, Dnmt3a, Dnmt3b (PMID 29947284)
- Ccl2, Il1b (PMID 23805001)
- Nos2, Tnf (PMID 17662977)
- Edn3 (PMID 16741034)
- Ednra (PMID 16081523)
- Mmp10 (PMID 33146391)
- Ppara (PMID 29329427)
- Sdhc (PMID 32991914)

Ozone results in increased expression of protein:
- Abhd11, Ablim2, Acat1, Acot13, Acsl1, Adh4, Ahctf1, Akr1b1, Aldh9a1, Ambp, Anp32a, Anxa7, Atp2b2, Atp6v1e1, Atxn10, Bphl, Cald1, Cap1, Carhsp1, Cct7, Coq7, Cotl1, Dnaja2, Dpt, Eef1b2, Emc8, Ephx2, Fus, Gnb1, Golgb1, Grb2, Gtf3c4, Gyg1, HBA1, Hccs, Hdgfl3, Hnrnpa3, Hspb3, Itih3, Khdrbs1, Lpp, Lta4h, Mtif2, Ndufb11, Nherf2, Nploc4, Nt5e, Oxa1l, Pdxp, Phkb, Pmpcb, Pon1, Popdc2, Ppif, Ppm1a, Ppp1cb, Rab10, Rap1a, Rbp4, Rnf123, Rpl5, Rps15, Sec62, Serpinb6a, Sgcd, Slc25a46, Slc4a1, Sod1, Sorbs3, Srsf2, Svil, Tmed2, Tuba4a, Tufm, Uqcc2, Usp4, Wfs1, Ybx1 (PMID 33146391)
- Arg1, Slc27a5, Becn1, Chi3l3, Hmox1, Lgals3, Mmp2, Ptgs2, Sftpc (PMID 22727909)
- Ccl2, Cxcl1, Il10, Il17a (PMID 27037194)
- Bax, Bcl2, Sod2 (PMID 23988432)
- Cd86, Itgam, Itgax (PMID 15036748)
- Hmgb1, Il18, Il1b (PMID 33383130)
- Il13, Il4, Il5 (PMID 28623178)
- Cxcl2, Icam1 (PMID 10706030)
- Ddit3, Hspa5 (PMID 29956773)
- Nos2, Tnf (PMID 10022268)
- Alb (PMID 10593593)
- Bnip3 (PMID 34299170)
- Ccl11 (PMID 9458816)
- Edn1 (PMID 16081523)
- Edn3 (PMID 16741034)
- Fn1 (PMID 10405187)
- Hspa1a (PMID 16716893)
- Il6 (PMID 10562695)
- Lep (PMID 25838073)
- Naglu (PMID 29247675)
- Olr1 (PMID 20980218)
- Pcna (PMID 29947284)
- Scgb1a1 (PMID 9028799)

Ozone results in increased phosphorylation of protein:
- Acsl1, Actc1, Akr1b1, Aldoa, Atp2a2, Atp5f1a, Atp5mk, Ckm, Ckmt2, Cox4i1, Crk, Cryab, Cs, Gsk3b, H1f2, Hk1, Hsp90ab1, Hspa5, Lmnb1, Mdh2, Myh6, Myh7, Myl3, Myom2, Myoz2, Naca, Nebl, Nnt, Pdha1l1, Pgam2, Pln, Ppp1r12b, Prdx2, Prdx6, Prkar1a, Rps3, Sh3bgr, Slc16a1, Slc25a4, Slirp, Sorbs1, Speg, Srl, Synpo2l, Timm13, Tnni3, Tomm20, Tpi1, Tpm1, Vcl (PMID 33146391)
- Chuk, Ikbkb, Nfkbia, Rela (PMID 33383130)

Ozone results in decreased expression of protein:
- Abhd16a, Ap2m1, Asmtl, Col1a1, Glrx3, Gnas, Hmox2, Hnrnpf, Lyrm9, Maob, Mapk14, Mpc1, Pcyt2, Ptpa, Rpl15, Rpl18, Rpn1, Slc16a1, Snrpd2, Stoml2, Trim54, Utrn, Vapb (PMID 33146391)
- Ifng, Il13, Il6 (PMID 30649513)
- Cxcl1, Tnf (PMID 34051339)
- Dcx, Rbfox3 (PMID 19833740)
- Ins1 (PMID 25838073)
- Ppargc1a (PMID 23988432)

Ozone affects the expression of mRNA:
- Il10, Il1b, Nfkb1, Nfkb2, Tgfb1, Tnf (PMID 35112007)
- Col5a1 (PMID 16716893)
- Fn1 (PMID 10562695)
- Ppargc1a (PMID 33217375)

Ozone results in increased expression of:
- Adipoq, Lep, Spp1 (PMID 24103449)

Ozone results in decreased secretion of protein:
- Lhb, Prl, Tshb (PMID 31397875)

Ozone results in increased cleavage of protein:
- Casp1 (PMID 33383130)
- Casp9 (PMID 22727909)

Ozone results in decreased phosphorylation of protein:
- Sucla2, Tln2 (PMID 33146391)

Ozone results in increased methylation of promoter:
- Apln (PMID 29947284)

Ozone results in increased secretion of protein alternative form:
- Flt1 (PMID 33146391)

Ozone affects the secretion of protein:
- Scgb1a1 (PMID 10486303)

Ozone results in increased expression of protein alternative form:
- Xbp1 (PMID 29956773)

Ozone results in increased splicing of mRNA:
- Xbp1 (PMID 29956773)

Interactions in context:
- [Air Pollutants results in increased abundance of Ozone] which results in increased expression of A2M mRNA (PMID 33317425)
- [Air Pollutants results in increased abundance of Ozone] which results in increased expression of A2M protein (PMID 33317425)
- [Air Pollutants results in increased abundance of Ozone] which results in decreased expression of ABCB11 mRNA (PMID 36412511)
- [Ozone co-treated with Chlorine] results in decreased expression of ABCB1B mRNA (PMID 18636392)
- [Ozone co-treated with Chlorine] results in decreased expression of ABCC1 mRNA (PMID 18636392)
- Ozone inhibits the reaction [Coconut Oil results in increased expression of ACACA mRNA] (PMID 33217375)
- Ozone inhibits the reaction [Fish Oils results in increased expression of ACACA mRNA] (PMID 33217375)
- [Coconut Oil co-treated with Ozone] results in increased expression of ACACB mRNA (PMID 33217375)
- [Ozone co-treated with Chlorine] results in increased expression of ACADM mRNA (PMID 18636392)
- [Air Pollutants results in increased abundance of Ozone] which results in increased expression of ACER3 mRNA (PMID 37871705)
- [Ozone co-treated with Chlorine] affects the expression of ACOT7 mRNA (PMID 18636392)
- [Ozone co-treated with Chlorine] affects the expression of ACSL1 mRNA (PMID 18636392)
- [Ozone co-treated with Chlorine] results in decreased expression of ACVR1 mRNA (PMID 18636392)
- [Ozone co-treated with Chlorine] results in increased expression of ADCY2 mRNA (PMID 18636392)
- [Ozone co-treated with Chlorine] affects the expression of ADCY3 mRNA (PMID 18636392)
- [Ozone co-treated with Chlorine] affects the expression of ADCY4 mRNA (PMID 18636392)
- [Ozone co-treated with Chlorine] results in increased expression of ADCY5 mRNA (PMID 18636392)
- [Ozone co-treated with Chlorine] results in increased expression of ADCY8 mRNA (PMID 18636392)
- [Ozone co-treated with Chlorine] results in increased expression of ADGRL1 mRNA (PMID 18636392)
- [Ozone co-treated with Particulate Matter] results in decreased expression of ADIPOQ mRNA (PMID 23968387)
- Ozone promotes the reaction [Fructose results in decreased expression of ADIPOQ mRNA] (PMID 23968387)
- [Particulate Matter co-treated with Ozone] promotes the reaction [Fructose results in decreased expression of ADIPOQ mRNA] (PMID 23968387)
- [Ozone co-treated with Chlorine] results in increased expression of ADORA3 mRNA (PMID 18636392)
- [Ozone co-treated with Chlorine] results in increased expression of ADRA2C mRNA (PMID 18636392)
- [[Air Pollutants results in increased abundance of Ozone] which co-treated with Dietary Fats] results in increased expression of ADRB2 mRNA (PMID 36412511)
- [Ozone co-treated with Chlorine] affects the expression of ADRB2 mRNA (PMID 18636392)
- [Ozone co-treated with Chlorine] results in increased expression of AGER mRNA (PMID 18636392)
- [Ozone co-treated with Vehicle Emissions] results in increased expression of AGER mRNA (PMID 20980218)
- [Air Pollutants results in increased abundance of Ozone] which results in increased expression of AKAP8L mRNA (PMID 37871705)
- [Ozone co-treated with Chlorine] results in decreased expression of AKR1A1 mRNA (PMID 18636392)
- [Olive Oil co-treated with Ozone] results in increased expression of AKT1 mRNA (PMID 33217375)
- [Ozone co-treated with Chlorine] results in increased expression of AKT1 mRNA (PMID 18636392)
- [Coconut Oil co-treated with Ozone] results in decreased expression of AKT2 mRNA (PMID 33217375)
- [Fish Oils co-treated with Ozone] results in decreased expression of AKT2 mRNA (PMID 33217375)
- [Ozone co-treated with Chlorine] results in decreased expression of AKT2 mRNA (PMID 18636392)
- IL10 protein inhibits the reaction [Ozone results in increased expression of ALB protein] (PMID 10593593)
- [Ozone co-treated with Particulate Matter] results in increased expression of ALB protein (PMID 24136897)
- [Air Pollutants results in increased abundance of Ozone] which results in decreased expression of ALDH1A2 mRNA (PMID 37871705)
- [Ozone co-treated with Chlorine] results in increased expression of ALDOC mRNA (PMID 18636392)
- [Ozone co-treated with Chlorine] results in increased expression of AMACR mRNA (PMID 18636392)
- [Ozone co-treated with Chlorine] results in increased expression of AMPH mRNA (PMID 18636392)
- [Ozone co-treated with Chlorine] results in decreased expression of ANXA2 mRNA (PMID 18636392)
- [Ozone co-treated with Chlorine] results in decreased expression of ANXA3 mRNA (PMID 18636392)
- [Ozone co-treated with Chlorine] results in decreased expression of ANXA4 mRNA (PMID 18636392)
- [Ozone co-treated with Chlorine] results in decreased expression of ANXA5 mRNA (PMID 18636392)
- [Ozone co-treated with Chlorine] affects the expression of APC mRNA (PMID 18636392)
- [Ozone co-treated with Chlorine] results in decreased expression of APEX1 mRNA (PMID 18636392)
- [Ozone co-treated with Chlorine] results in increased expression of APOD mRNA (PMID 18636392)
- [Ozone co-treated with Chlorine] results in decreased expression of AQP1 mRNA (PMID 18636392)
- [Ozone co-treated with Chlorine] affects the expression of AQP3 mRNA (PMID 18636392)
- [Ozone co-treated with Chlorine] results in decreased expression of ARF1 mRNA (PMID 18636392)
- [Ozone co-treated with Chlorine] results in decreased expression of ARF3 mRNA (PMID 18636392)
- [Ozone co-treated with Chlorine] results in decreased expression of ARF4 mRNA (PMID 18636392)
- [Ozone co-treated with Chlorine] results in decreased expression of ARF5 mRNA (PMID 18636392)
- [Ozone co-treated with Chlorine] affects the expression of ARF6 mRNA (PMID 18636392)
- [Ozone co-treated with Chlorine] affects the expression of ARG1 mRNA (PMID 18636392)
- [Air Pollutants results in increased abundance of Ozone] which results in increased expression of ARGLU1 mRNA (PMID 37871705)
- [Ozone co-treated with Chlorine] results in decreased expression of ARHGAP35 mRNA (PMID 18636392)
- [Ozone co-treated with Chlorine] affects the expression of ARRB2 mRNA (PMID 18636392)
- [Ozone co-treated with Chlorine] results in decreased expression of ATF2 mRNA (PMID 18636392)
- [Ozone co-treated with Chlorine] results in decreased expression of ATP1A1 mRNA (PMID 18636392)
- [Ozone co-treated with Chlorine] results in decreased expression of ATP2A3 mRNA (PMID 18636392)
- [Ozone co-treated with Chlorine] results in decreased expression of ATP6V0C mRNA (PMID 18636392)
- [Ozone co-treated with Chlorine] results in increased expression of ATP7B mRNA (PMID 18636392)
- [Air Pollutants results in increased abundance of Ozone] which results in increased phosphorylation of BAD protein (PMID 37088303)
- [Ozone co-treated with Chlorine] results in decreased expression of BAX mRNA (PMID 18636392)
- [Air Pollutants results in increased abundance of Ozone] which results in increased expression of BCL2L1 mRNA (PMID 37088303)
- [Ozone co-treated with Chlorine] results in decreased expression of BDKRB2 mRNA (PMID 18636392)
- [Air Pollutants results in increased abundance of Ozone] which results in decreased expression of BDNF mRNA (PMID 37047376)
- [Ozone co-treated with Chlorine] results in increased expression of BMP4 mRNA (PMID 18636392)
- [Dietary Fats co-treated with Ozone] results in increased expression of BNIP3 mRNA (PMID 34299170)
- [Dietary Fats co-treated with Ozone] results in increased expression of BNIP3 protein (PMID 34299170)
- [Air Pollutants results in increased abundance of [Particulate Matter co-treated with Ozone]] which results in increased expression of BRCA2 mRNA (PMID 36423397)
- [Air Pollutants results in increased abundance of Ozone] which results in decreased expression of C10H17ORF58 mRNA (PMID 37871705)
- [Air Pollutants results in increased abundance of Ozone] which results in decreased expression of C1R mRNA (PMID 37871705)
- [Air Pollutants results in increased abundance of Ozone] which results in decreased expression of C1S mRNA (PMID 37871705)
- [Ozone co-treated with Chlorine] results in increased expression of C5AR1 mRNA (PMID 18636392)
- [Ozone co-treated with Chlorine] affects the expression of CA3 mRNA (PMID 18636392)
- [Ozone co-treated with Chlorine] results in increased expression of CACNA1A mRNA (PMID 18636392)
- [Ozone co-treated with Chlorine] results in increased expression of CACNA1B mRNA (PMID 18636392)
- [Ozone co-treated with Chlorine] results in decreased expression of CACNB3 mRNA (PMID 18636392)
- [Air Pollutants results in increased abundance of Ozone] which results in decreased expression of CALHM2 mRNA (PMID 37871705)
- [Ozone co-treated with Chlorine] affects the expression of CARTPT mRNA (PMID 18636392)
- Insulin promotes the reaction [Ozone inhibits the reaction [Streptozocin results in increased expression of CASP1 mRNA]] (PMID 26614261)
- Ozone inhibits the reaction [Streptozocin results in increased expression of CASP1 mRNA] (PMID 26614261)
- [Air Pollutants results in increased abundance of Ozone] which results in increased activity of CASP3 protein (PMID 24967006)
- [Air Pollutants results in increased abundance of Ozone] which results in increased expression of CASP3 protein (PMID 34790285)
- Insulin promotes the reaction [Ozone inhibits the reaction [Streptozocin results in increased expression of CASP3 mRNA]] (PMID 26614261)
- Ozone affects the reaction [sodium arsenite results in increased expression of CASP3 mRNA] (PMID 36437433)
- [Ozone co-treated with Chlorine] affects the expression of CASP3 mRNA (PMID 18636392)
- Ozone inhibits the reaction [Streptozocin results in increased expression of CASP3 mRNA] (PMID 26614261)
- Insulin promotes the reaction [Ozone inhibits the reaction [Streptozocin results in increased expression of CASP9 mRNA]] (PMID 26614261)
- Ozone inhibits the reaction [Streptozocin results in increased expression of CASP9 mRNA] (PMID 26614261)
- [Ozone co-treated with Chlorine] results in decreased expression of CASR mRNA (PMID 18636392)
- [Ozone co-treated with Chlorine] affects the expression of CAST mRNA (PMID 18636392)
- [Peptidoglycan co-treated with Polysaccharides co-treated with Ozone] results in increased activity of CAT protein (PMID 23911887)
- [Air Pollutants results in increased abundance of Ozone] which results in increased expression of CCAR1 mRNA (PMID 37871705)
- [Ozone co-treated with Chlorine] results in increased expression of CCKBR mRNA (PMID 18636392)
- Metyrapone inhibits the reaction [Ozone results in increased expression of CCL2 mRNA] (PMID 27037194)
- Metyrapone inhibits the reaction [Ozone results in increased expression of CCL2 protein] (PMID 27037194)
- [Ozone co-treated with Particulate Matter] results in increased expression of CCL2 mRNA (PMID 23805001)
- Ozone promotes the reaction [Fructose results in increased expression of CCL2 mRNA] (PMID 23968387)
- [Particulate Matter co-treated with Ozone] promotes the reaction [Fructose results in increased expression of CCL2 mRNA] (PMID 23968387)
- [Ozone co-treated with Chlorine] results in decreased expression of CCNC mRNA (PMID 18636392)
- [Ozone co-treated with Chlorine] results in decreased expression of CCND1 mRNA (PMID 18636392)
- [Air Pollutants results in increased abundance of Ozone] which results in increased expression of CCND2 protein (PMID 24967006)
- [Ozone co-treated with Chlorine] results in decreased expression of CCND3 mRNA (PMID 18636392)
- [Ozone co-treated with Chlorine] results in decreased expression of CCNG1 mRNA (PMID 18636392)
- [Fish Oils co-treated with Ozone] results in increased expression of CCR2 mRNA (PMID 33217375)
- [Ozone co-treated with Chlorine] affects the expression of CD4 mRNA (PMID 18636392)
- [Ozone co-treated with Chlorine] affects the expression of CD44 mRNA (PMID 18636392)
- [Ozone co-treated with Chlorine] results in decreased expression of CD9 mRNA (PMID 18636392)
- [Ozone co-treated with Chlorine] results in increased expression of CDC25B mRNA (PMID 18636392)
- [Ozone co-treated with Chlorine] affects the expression of CDH22 mRNA (PMID 18636392)
- [Ozone co-treated with Chlorine] results in decreased expression of CDK4 mRNA (PMID 18636392)
- [Ozone co-treated with Chlorine] affects the expression of CDKN1A mRNA (PMID 18636392)
- [Ozone co-treated with Chlorine] results in decreased expression of CDKN2B mRNA (PMID 18636392)
- [[Air Pollutants results in increased abundance of Ozone] which co-treated with Metyrapone] results in increased expression of CEBPB mRNA (PMID 37088303)
- [Air Pollutants results in increased abundance of Ozone] which results in increased expression of CEBPB mRNA (PMID 37088303)
- [Ozone co-treated with Chlorine] results in decreased expression of CFL1 mRNA (PMID 18636392)
- [Ozone co-treated with Chlorine] results in increased expression of CHRNA1 mRNA (PMID 18636392)
- [Ozone co-treated with Chlorine] results in increased expression of CHRNA4 mRNA (PMID 18636392)
- [Ozone co-treated with Chlorine] results in increased expression of CHRNB1 mRNA (PMID 18636392)
- [Ozone co-treated with Fructose] results in decreased expression of CIDEA mRNA (PMID 23968387)
- [Particulate Matter co-treated with Ozone co-treated with Fructose] results in decreased expression of CIDEA mRNA (PMID 23968387)
- [Ozone co-treated with Chlorine] results in increased expression of CKMT1 mRNA (PMID 18636392)
- [Ozone co-treated with Chlorine] results in decreased expression of CLU mRNA (PMID 18636392)
- [Ozone co-treated with Chlorine] results in decreased expression of CMKLR1 mRNA (PMID 18636392)
- [Ozone co-treated with Chlorine] results in decreased expression of CNN3 mRNA (PMID 18636392)
- [Ozone co-treated with Chlorine] affects the expression of CNR1 mRNA (PMID 18636392)
- [Ozone co-treated with Chlorine] affects the expression of COX8H mRNA (PMID 18636392)
- [Ozone co-treated with Chlorine] results in decreased expression of CPD mRNA (PMID 18636392)
- [Ozone co-treated with Chlorine] results in decreased expression of CPT1B mRNA (PMID 18636392)
- [Air Pollutants results in increased abundance of Ozone] which results in decreased expression of CPT2 mRNA (PMID 36412511)
- [Coconut Oil co-treated with Ozone] results in decreased expression of CRAT mRNA (PMID 33217375)
- [Fish Oils co-treated with Ozone] results in increased expression of CRAT mRNA (PMID 33217375)
- Ozone inhibits the reaction [Olive Oil results in decreased expression of CRAT mRNA] (PMID 33217375)
- [Ozone co-treated with Chlorine] affects the expression of CRHR2 mRNA (PMID 18636392)
- [Ozone co-treated with Chlorine] results in decreased expression of CRK mRNA (PMID 18636392)
- [Air Pollutants results in increased abundance of Ozone] which results in increased expression of CRP protein (PMID 33317425)
- [Ozone co-treated with Chlorine] affects the expression of CSF1R mRNA (PMID 18636392)
- Ozone promotes the reaction [[CSF2 protein results in increased expression of ITGB2 protein] which results in increased abundance of Nitric Oxide] (PMID 8600936)
- [Ozone co-treated with Chlorine] results in increased expression of CSF3 mRNA (PMID 18636392)
- [Ozone co-treated with Chlorine] results in increased expression of CSNK1G1 mRNA (PMID 18636392)
- [Ozone co-treated with Chlorine] results in increased expression of CSRP3 mRNA (PMID 18636392)
- [Ozone co-treated with Chlorine] results in decreased expression of CTSB mRNA (PMID 18636392)
- [Ozone co-treated with Chlorine] results in decreased expression of CTSL mRNA (PMID 18636392)
- [Air Pollutants results in increased abundance of [Particulate Matter co-treated with Ozone]] which results in increased expression of CXCL1 mRNA (PMID 36423397)
- Dexamethasone inhibits the reaction [Ozone results in increased expression of CXCL1 mRNA] (PMID 8603703)
- Metyrapone inhibits the reaction [Ozone results in increased expression of CXCL1 protein] (PMID 27037194)
- [Ozone co-treated with Chlorine] results in increased expression of CXCL10 mRNA (PMID 18636392)
- Dexamethasone inhibits the reaction [Ozone results in increased expression of CXCL2 mRNA] (PMID 7737418)
- IL1B protein affects the reaction [Ozone results in increased expression of CXCL2 mRNA] (PMID 9439717)
- [Ozone co-treated with Nitrogen Dioxide] results in increased expression of CXCL2 mRNA (PMID 10986008)
- TNF protein affects the reaction [Ozone results in increased expression of CXCL2 mRNA] (PMID 9439717)
- [Ozone co-treated with Chlorine] results in decreased expression of CXCR4 mRNA (PMID 18636392)
- [Ozone co-treated with Chlorine] results in increased expression of CYP11A1 mRNA (PMID 18636392)
- [Ozone co-treated with Chlorine] affects the expression of CYP19A1 mRNA (PMID 18636392)
- [Ozone co-treated with Particulate Matter] results in increased expression of CYP1A1 mRNA (PMID 23805001)
- [Air Pollutants results in increased abundance of Ozone] which results in decreased expression of CYP27A1 mRNA (PMID 36412511)
- [Ozone co-treated with Chlorine] affects the expression of CYP2C mRNA (PMID 18636392)
- [Ozone co-treated with Chlorine] affects the expression of CYP2C23 mRNA (PMID 18636392)
- [Ozone co-treated with Chlorine] affects the expression of CYP4A3 mRNA (PMID 18636392)
- [Ozone co-treated with Chlorine] affects the expression of CYP4F4 mRNA (PMID 18636392)
- [Ozone co-treated with Chlorine] affects the expression of DDC mRNA (PMID 18636392)
- [Ozone co-treated with Chlorine] results in decreased expression of DDIT3 mRNA (PMID 18636392)
- [Air Pollutants results in increased abundance of Ozone] which results in decreased expression of DDR1 mRNA (PMID 37871705)
- [Air Pollutants results in increased abundance of Ozone] which results in decreased expression of DOK1 mRNA (PMID 37088303)
- [Ozone co-treated with Chlorine] affects the expression of DPP4 mRNA (PMID 18636392)
- [Ozone co-treated with Chlorine] affects the expression of DPP6 mRNA (PMID 18636392)
- Fructose affects the reaction [[Ozone co-treated with Particulate Matter] results in decreased expression of DPT mRNA] (PMID 23968387)
- [Ozone co-treated with Fructose] results in decreased expression of DPT mRNA (PMID 23968387)
- [Ozone co-treated with Particulate Matter] results in decreased expression of DPT mRNA (PMID 23968387)
- [Ozone co-treated with Chlorine] results in increased expression of DRD1 mRNA (PMID 18636392)
